Pathway figure: Model illustrating CD40-induced signals that mediate the expression of VEGF in endothelial cells
Paper: CD40-Induced Signaling in Human Endothelial Cells Results in mTORC2- and Akt-Dependent Expression of Vascular Endothelial Growth Factor In Vitro and In Vivo. Olivier Dormond, et al. J Immunol. ;181(11):8088-8095. PMC3495983, FIGURE 6
Candidate Homo sapiens genes, from OCR of the figure and alias matching: CD40, MTOR, MLST8, RICTOR

Caption: Model illustrating CD40-induced signals that mediate the expression of VEGF in endothelial cells. Our previous report () demonstrated that the ligation of CD40 mediates VEGF expression through the Ras and PI3K signaling pathway. In these studies, we found a critical role for mTOR and Rictor (mTORC2) in CD40-induced phosphorylation of Akt (arrow 1), a function for Akt in VEGF expression (arrow 2) and a function for mTORC2 in CD40-induced expression of VEGF (arrow 3). In addition, following activation with a dominant active construct of Akt, we found that a pharmacological mTOR inhibitor did not block VEGF expression. Rather, inhibition of mTORC1 via knockdown of raptor resulted in an increased phosphorylation of Akt (arrow 4) and an increase in endogenous expression of VEGF (arrow 5). Our data provide for a model in which mTORC1 activity provides negative feedback for endogenous VEGF expression, but CD40-inducible expression is dependent on mTORC2-Akt signaling.
